One subsystem of iAPECO1_1312, a genome-scale metabolic model of Escherichia coli APEC O1: 9 reactions and 14 genes.

1. Allantoinase, EC 3.5.2.5
   Allantoin + H2O -> Allantoate + H+  (cytosol)
   Genes: APECO1_RS02600
   Rhea 30822, 30821; MetaNetX MNXR95769

2. NADH:flavorubredoxin oxidoreductase, EC 1.7.1.14
   H+ + NADH + 2 Nitric oxide -> H2O + Nitrous oxide + NAD+  (cytosol)
   Genes: APECO1_RS15425 and APECO1_RS15430
   Rhea 29610, 29609; KEGG R02492; MetaNetX MNXR101954

3. Nitrate reductase (Ubiquinol-8)
   Nitrate [periplasm] + Ubiquinol-8 [cytosol] -> H2O [periplasm] + Nitrite [periplasm] + Ubiquinone-8 [cytosol]
   Genes: (napB [APECO1_RS12300] and APECO1_RS12315) and APECO1_RS12295 and APECO1_RS12310 and APECO1_RS12305
   Rhea 29126, 29125; MetaNetX MNXR101987

4. Nitrite Reductase (Ubiquinole-8, periplasm)
   2 H+ [periplasm] + Nitrite [periplasm] + 3 Ubiquinol-8 [cytosol] -> 2 H2O [periplasm] + Ammonium [periplasm] + 3 Ubiquinone-8 [cytosol]
   Genes: APECO1_RS23290 and APECO1_RS23295 and APECO1_RS23300 and APECO1_RS23305
   Rhea 29157, 29155; MetaNetX MNXR102064

5. Nitrite Reductase (Menaquinole-8, periplasm)
   2 H+ [periplasm] + 3 Menaquinol 8 [cytosol] + Nitrite [periplasm] -> 2 H2O [periplasm] + 3 Menaquinone 8 [cytosol] + Ammonium [periplasm]
   Genes: APECO1_RS23290 and APECO1_RS23295 and APECO1_RS23300 and APECO1_RS23305
   Rhea 29164, 29166; MetaNetX MNXR102065

6. Nitric oxide dioxygenase, EC 1.14.12.17
   NADH + 2 Nitric oxide + 2 O2 -> H+ + NAD+ + 2 Nitrate  (cytosol)
   Genes: APECO1_RS14430
   Rhea 19472, 19469; KEGG R05724; MetaNetX MNXR101996

7. Nitrate reductase (Menaquinol-8) (periplasm), EC 1.7.99.4
   Menaquinol 8 [cytosol] + Nitrate [periplasm] -> H2O [periplasm] + Menaquinone 8 [cytosol] + Nitrite [periplasm]
   Genes: (napB [APECO1_RS12300] and APECO1_RS12315) and APECO1_RS12295
   MetaNetX MNXR101989

8. Nitric oxide dioxygenase, EC 1.14.12.17
   NADPH + 2 Nitric oxide + 2 O2 -> H+ + NADP+ + 2 Nitrate  (cytosol)
   Genes: APECO1_RS14430
   Rhea 19465, 19467; KEGG R05725; MetaNetX MNXR101997

9. Ureidoglycolate hydrolase, EC 3.5.3.19, 3.5.1.116
   H2O + 2 H+ + (-)-Ureidoglycolate -> CO2 + Glyoxylate + 2 Ammonium  (cytosol)
   Genes: APECO1_RS02570
   Rhea 19811, 19810; KEGG R00469; MetaNetX MNXR105091

Genes: APECO1_RS02600, APECO1_RS15425, APECO1_RS15430, napB, APECO1_RS12315, APECO1_RS12295, APECO1_RS12310, APECO1_RS12305, APECO1_RS14430, APECO1_RS23290, APECO1_RS23295, APECO1_RS23300, APECO1_RS23305, APECO1_RS02570

Subsystem: Nitrogen Metabolism